MNXR176305: alpha-amylase

Reaction: D-maltose + aldehydo-D-glucose + a maltodextrin = Starch + H2O
Not balanced or not checked.
EC numbers: 3.2.1.-

The same reaction in each source database:
- ModelSEED rxn22515 (alpha-amylase; RXN-12190.c): H2O + Starch = Maltose + D-Glucose + Maltodextrins
- ModelSEED rxn22516 (alpha-amylase; RXN-12190.e): H2O + Starch = Maltose + D-Glucose + Maltodextrins
